A lipid-related gene of Arabidopsis thaliana (LIPID MAPS Proteome Database).

EC Number: 2.5.1.-
Catalytic Activity: (2E,6E)-farnesyl diphosphate + isopentenyl diphosphate = diphosphate + geranylgeranyl diphosphate.
Catalytic Activity: Dimethylallyl diphosphate + isopentenyl diphosphate = diphosphate + geranyl diphosphate.
Catalytic Activity: Geranyl diphosphate + isopentenyl diphosphate = diphosphate + (2E,6E)-farnesyl diphosphate.
Cofactor: Name=Mg(2+); Xref=ChEBI:CHEBI:18420; Evidence={ECO:0000250}; Note=Binds 3 Mg(2+) ions per subunit. {ECO:0000250};
Function: Catalyzes the trans-addition of the three molecules of IPP onto DMAPP to form geranylgeranyl pyrophosphate. {ECO:0000250}.
Pathway: Isoprenoid biosynthesis; farnesyl diphosphate biosynthesis; farnesyl diphosphate from geranyl diphosphate and isopentenyl diphosphate: step 1/1.
Pathway: Isoprenoid biosynthesis; geranyl diphosphate biosynthesis; geranyl diphosphate from dimethylallyl diphosphate and isopentenyl diphosphate: step 1/1.
Pathway: Isoprenoid biosynthesis; geranylgeranyl diphosphate biosynthesis; geranylgeranyl diphosphate from farnesyl diphosphate and isopentenyl diphosphate: step 1/1.
Similarity: Belongs to the FPP/GGPP synthase family. {ECO:0000305}.
Subcellular Location: Plastid, chloroplast {ECO:0000305}.
Subunit: Monomer. {ECO:0000250}.
KEGG pathways: Biosynthesis of secondary metabolites; Metabolic pathways; Terpenoid backbone biosynthesis
GO function: dimethylallyltranstransferase activity (IEA); farnesyltranstransferase activity (IEA); geranyltranstransferase activity (IEA); metal ion binding (IEA)
GO process: carotenoid biosynthetic process (IEA); farnesyl diphosphate biosynthetic process (IEA); geranyl diphosphate biosynthetic process (IEA); geranylgeranyl diphosphate biosynthetic process (IEA)
GO component: chloroplast (IEA)
Domains: Isoprenoid synthase domain; Polyprenyl synthetase; Polyprenyl synthetase-related

This is AT3G14510, putative geranylgeranyl pyrophosphate synthase 8 (Arabidopsis thaliana).